Pathway: Secondary metabolite biosynthesis
Organism: Aspergillus nidulans (strain FGSC A4 / ATCC 38163 / CBS 112.46 / NRRL 194 / M139) (Emericella nidulans) (part 3 of 4)

Class: Secondary metabolite biosynthesis

Member: Aminotransferase atnJ, gene atnJ, UniProt Q5AV04, EC 2.6.1.-
  Cofactors: pyridoxal 5'-phosphate
  Function: Aminotransferase; part of the gene cluster that mediates the biosynthesis of aspercryptins, linear lipopeptides built from six amino acids including 2 highly unusual and nonproteogenic amino acids, 2-amino-octanoic acid (2aoa) and 2-amino-dodecanol (2adol) (PubMed:23248299, PubMed:26563584, PubMed:27310134). The core structure of aspercryptins is as follows: Ser/Ala-Thr-Ile/Val-2aoa-Asn-2adol (PubMed:27310134). The first step of aspercryptin biosynthesis is the generation of the fatty acid precursors, octanoic and dodecanoic acids, by the FAS subunits atnF and atnM (PubMed:26563584, PubMed:27310134). The fatty acid precursors are likely transformed into the corresponding alpha-amino fatty acids in three steps (PubMed:26563584, PubMed:27310134). First, they are hydroxylated by the cytochrome P450 monooxygenase atnE, then oxidized to the corresponding alpha-keto acids by the NAD(P)-dependent oxidoreductase atnD, and finally converted to the alpha-amino fatty acids by the PLP-dependent aminotransferases atnH or atnJ (PubMed:26563584, PubMed:27310134). the alpha-amino fatty acids, 2-amino-octanoic and 2-amino-dodecanoic acids, are recognized, activated, and covalently tethered to the NRPS atnA by its fourth and sixth adenylation domains (PubMed:27310134). The second module of atnA is the Thr module and contains an epimerase (E) domain responsible for the epimerization of Thr to D-allo-Thr (PubMed:26563584). Additionally, despite atnA having only one epimerase domain, the first amino acid of aspercryptin A1 is D-Ser, suggesting that serine is either loaded directly as D-Ser on the first module or that the epimerase domain in the threonine module epimerizes both L-Ser and L-Thr (PubMed:27310134). After condensation of the hexapeptide of aspercryptin, the C-terminal reductase (TE) domain might be involved in the reductive release and production of the aldehyde hexapeptide (PubMed:26563584). Further reduction would generate aspercryptins (PubMed:26563584, PubMed:27310134). The variety of aspercryptins produced reflects the flexibility of the atnA NRPS, allowing incorporation of alanine instead of serine, valine for isoleucine, and a C10 fatty amino alcohol instead of the C12 version (PubMed:27310134). AtnB seems to be involved in the selectivity for Ile versus Val by the third module (PubMed:26563584). Moreover, type B, C and D aspercryptins have an additional N-terminal cichorine, acetyl and propionyl group respectively (PubMed:27310134).
  Evidence for the pathway: experimental (PMID:26563584)
Member: Aspercryptin biosynthesis cluster protein K, gene atnK, UniProt Q5AV05
  Function: Part of the gene cluster that mediates the biosynthesis of aspercryptins, linear lipopeptides built from six amino acids including 2 highly unusual and nonproteogenic amino acids, 2-amino-octanoic acid (2aoa) and 2-amino-dodecanol (2adol) (PubMed:23248299, PubMed:26563584, PubMed:27310134). The core structure of aspercryptins is as follows: Ser/Ala-Thr-Ile/Val-2aoa-Asn-2adol (PubMed:27310134). The first step of aspercryptin biosynthesis is the generation of the fatty acid precursors, octanoic and dodecanoic acids, by the FAS subunits atnF and atnM (PubMed:26563584, PubMed:27310134). The fatty acid precursors are likely transformed into the corresponding alpha-amino fatty acids in three steps (PubMed:26563584, PubMed:27310134). First, they are hydroxylated by the cytochrome P450 monooxygenase atnE, then oxidized to the corresponding alpha-keto acids by the NAD(P)-dependent oxidoreductase atnD, and finally converted to the alpha-amino fatty acids by the PLP-dependent aminotransferases atnH or atnJ (PubMed:26563584, PubMed:27310134). the alpha-amino fatty acids, 2-amino-octanoic and 2-amino-dodecanoic acids, are recognized, activated, and covalently tethered to the NRPS atnA by its fourth and sixth adenylation domains (PubMed:27310134). The second module of atnA is the Thr module and contains an epimerase (E) domain responsible for the epimerization of Thr to D-allo-Thr (PubMed:26563584). Additionally, despite atnA having only one epimerase domain, the first amino acid of aspercryptin A1 is D-Ser, suggesting that serine is either loaded directly as D-Ser on the first module or that the epimerase domain in the threonine module epimerizes both L-Ser and L-Thr (PubMed:27310134). After condensation of the hexapeptide of aspercryptin, the C-terminal reductase (TE) domain might be involved in the reductive release and production of the aldehyde hexapeptide (PubMed:26563584). Further reduction would generate aspercryptins (PubMed:26563584, PubMed:27310134). The variety of aspercryptins produced reflects the flexibility of the atnA NRPS, allowing incorporation of alanine instead of serine, valine for isoleucine, and a C10 fatty amino alcohol instead of the C12 version (PubMed:27310134). AtnB seems to be involved in the selectivity for Ile versus Val by the third module (PubMed:26563584). Moreover, type B, C and D aspercryptins have an additional N-terminal cichorine, acetyl and propionyl group respectively (PubMed:27310134).
  Evidence for the pathway: experimental (PMID:26563584)
Member: Fatty acid synthase beta subunit aflB, gene atnM, UniProt Q5AV07, EC 2.3.1.86, 4.2.1.59, 1.3.1.9, 2.3.1.38, 2.3.1.39, 3.1.2.14
  acetyl-CoA + n malonyl-CoA + 2n NADPH + 4n H(+) = a long-chain-acyl-CoA + n CoA + n CO2 + 2n NADP(+).
  holo-[ACP] + acetyl-CoA = acetyl-[ACP] + CoA [RHEA:41788]
  holo-[ACP] + malonyl-CoA = malonyl-[ACP] + CoA [RHEA:41792]
  a (3R)-hydroxyacyl-[ACP] = a (2E)-enoyl-[ACP] + H2O [RHEA:13097]
  a 2,3-saturated acyl-[ACP] + NAD(+) = a (2E)-enoyl-[ACP] + NADH + H(+) [RHEA:10240]
  (9Z)-octadecenoyl-[ACP] + H2O = (9Z)-octadecenoate + holo-[ACP] + H(+) [RHEA:15057]
  Evidence for the pathway: experimental (PMID:26563584)
Member: FAD-dependent monooxygenase dbaB, gene dbaB, UniProt Q5AUY3, EC 1.-.-.-
  Cofactors: FAD
  Function: FAD-dependent monooxygenase; part of the gene cluster that mediates the biosynthesis of the antibiotic 2,4-dihydroxy-3-methyl-6-(2-oxopropyl)benzaldehyde (DHMBA) and its derivatives (PubMed:22510154, PubMed:23001671). The direct non-reducing polyketide synthase dbaI product is 2,4-dihydroxy-3-methyl-6-(2-oxopropyl)benzaldehyde (DHMBA), produced by condensation of one acetyl-CoA starter unit with 4 malonyl-CoA units and one methylation step (PubMed:22510154). The FAD-dependent monooxygenase dbaH is responsible for the synthesis of yellow pigments derived from the oxidation of DHMBA (PubMed:23001671). The roles of dbaB, C, E and F have still to be determined (Probable).
  Evidence for the pathway: curator inference (PMID:23001671)
Member: Derivative of benzaldehyde biosynthesis cluster protein C, gene dbaC, UniProt C8V4J7
  Function: Part of the gene cluster that mediates the biosynthesis of the antibiotic 2,4-dihydroxy-3-methyl-6-(2-oxopropyl)benzaldehyde (DHMBA) and its derivatives (PubMed:22510154, PubMed:23001671). The direct non-reducing polyketide synthase dbaI product is 2,4-dihydroxy-3-methyl-6-(2-oxopropyl)benzaldehyde (DHMBA), produced by condensation of one acetyl-CoA starter unit with 4 malonyl-CoA units and one methylation step (PubMed:22510154). The FAD-dependent monooxygenase dbaH is responsible for the synthesis of yellow pigments derived from the oxidation of DHMBA (PubMed:23001671). The roles of dbaB, C, E and F have still to be determined (Probable).
  Evidence for the pathway: curator inference (PMID:23001671)
Member: Esterase dbaE, gene dbaE, UniProt Q5AUY1, EC 3.1.2.-
  Function: Esterase; part of the gene cluster that mediates the biosynthesis of the antibiotic 2,4-dihydroxy-3-methyl-6-(2-oxopropyl)benzaldehyde (DHMBA) and its derivatives (PubMed:22510154, PubMed:23001671). The direct non-reducing polyketide synthase dbaI product is 2,4-dihydroxy-3-methyl-6-(2-oxopropyl)benzaldehyde (DHMBA), produced by condensation of one acetyl-CoA starter unit with 4 malonyl-CoA units and one methylation step (PubMed:22510154). The FAD-dependent monooxygenase dbaH is responsible for the synthesis of yellow pigments derived from the oxidation of DHMBA (PubMed:23001671). The roles of dbaB, C, E and F have still to be determined (Probable).
  Evidence for the pathway: curator inference (PMID:23001671)
Member: FAD-dependent oxidoreductase dbaF, gene dbaF, UniProt Q5AUY0, EC 1.21.-.-
  Cofactors: FAD
  Function: FAD-dependent oxidoreductase; part of the gene cluster that mediates the biosynthesis of the antibiotic 2,4-dihydroxy-3-methyl-6-(2-oxopropyl)benzaldehyde (DHMBA) and its derivatives (PubMed:22510154, PubMed:23001671). The direct non-reducing polyketide synthase dbaI product is 2,4-dihydroxy-3-methyl-6-(2-oxopropyl)benzaldehyde (DHMBA), produced by condensation of one acetyl-CoA starter unit with 4 malonyl-CoA units and one methylation step (PubMed:22510154). The FAD-dependent monooxygenase dbaH is responsible for the synthesis of yellow pigments derived from the oxidation of DHMBA (PubMed:23001671). The roles of dbaB, C, E and F have still to be determined (Probable).
  Evidence for the pathway: curator inference (PMID:23001671)
Member: FAD-dependent monooxygenase dbaH, gene dbaH, UniProt Q5AUX8, EC 1.-.-.-
  Cofactors: FAD
  Location: Membrane; Single-pass membrane protein
  Function: FAD-dependent monooxygenase; part of the gene cluster that mediates the biosynthesis of the antibiotic 2,4-dihydroxy-3-methyl-6-(2-oxopropyl)benzaldehyde (DHMBA) and its derivatives (PubMed:22510154, PubMed:23001671). The direct non-reducing polyketide synthase dbaI product is 2,4-dihydroxy-3-methyl-6-(2-oxopropyl)benzaldehyde (DHMBA), produced by condensation of one acetyl-CoA starter unit with 4 malonyl-CoA units and one methylation step (PubMed:22510154). The FAD-dependent monooxygenase dbaH is responsible for the synthesis of yellow pigments derived from the oxidation of DHMBA (PubMed:23001671). The roles of dbaB, C, E and F have still to be determined (Probable).
  Evidence for the pathway: experimental (PMID:23001671)
Member: Non-reducing polyketide synthase dbaI, gene dbaI, UniProt Q5AUX7, EC 2.3.1.-
  4 malonyl-CoA + acetyl-CoA + AH2 + S-adenosyl-L-methionine + 3 H(+) => 2,4-dihydroxy-3-methyl-6-(2-oxopropyl)benzaldehyde + A + S-adenosyl-L-homocysteine + 4 CO2 + 5 CoA + H2O [RHEA:64508] PMID:22510154
  Evidence for the pathway: experimental (PMID:22510154, PMID:23001671)
Member: Nonribosomal peptide synthetase inpA, gene inpA, UniProt Q5B7I5, EC 6.3.2.-
  Function: Nonribosomal peptide synthetase; part of the inp gene cluster that mediates the biosynthesis of fellutamide B, a mycotoxin that acts as a proteasome inhibitor (PubMed:18804170, PubMed:20952652, PubMed:27294372). In the first step of fellutabmide B biosynthesis, inpC activates 3-hydroxydodecanoic acid to generate 3-hydroxydodecanoyl-AMP that is then loaded onto the T0 domain of inpB (PubMed:27294372). The 3-hydroxydodecanoyl-S-phosphopantetheinyl-T0 is sequentially extended with L-Asn and L-Gln by the two CAT modules of inpB (PubMed:27294372). The linear lipodipeptide from inpB is then transferred onto inpA for the addition of the third amino acid, L-Leu (PubMed:27294372). Reductive releasing of the lipotripeptide by the TE domain of inpA produces (2S)-fellutamide B (PubMed:27294372). InpF might be involved in the release and transfer of the lipodipeptide from inpB to inpA (PubMed:27294372). The inp cluster-encoded proteasome subunit inpE confers resistance to internally produced fellutamides (PubMed:27294372). The MFS efflux transporter inpD may contribute to fellutamide resistance as well (PubMed:27294372).
  Evidence for the pathway: experimental (PMID:27294372)
Member: Nonribosomal peptide synthetase inpB, gene inpB, UniProt Q5B7I4
  Function: Nonribosomal peptide synthetase; part of the inp gene cluster that mediates the biosynthesis of fellutamide B, a mycotoxin that acts as a proteasome inhibitor (PubMed:18804170, PubMed:20952652, PubMed:27294372). In the first step of fellutabmide B biosynthesis inpC activates 3-hydroxydodecanoic acid to generate 3-hydroxydodecanoyl-AMP that is then loaded onto the T0 domain of inpB (PubMed:27294372). The 3-hydroxydodecanoyl-S-phosphopantetheinyl-T0 is sequentially extended with L-Asn and L-Gln by the two CAT modules of inpB (PubMed:27294372). The linear lipodipeptide from inpB is then transferred onto inpA for the addition of the third amino acid, L-Leu (PubMed:27294372). Reductive releasing of the lipotripeptide by the TE domain of inpA produces (2S)-fellutamide B (PubMed:27294372). InpF might be involved in the release and transfer of the lipodipeptide from inpB to inpA (PubMed:27294372). The inp cluster-encoded proteasome subunit inpE confers resistance to internally produced fellutamides (PubMed:27294372). The MFS efflux transporter inpD may contribute to fellutamide resistance as well (PubMed:27294372).
  Evidence for the pathway: experimental (PMID:27294372)
Member: Acyl-CoA ligase inpC, gene inpC, UniProt Q5B7J0, EC 6.2.1.-
  Function: Acyl-CoA ligase; part of the inp gene cluster that mediates the biosynthesis of fellutamide B, a mycotoxin that acts as a proteasome inhibitor (PubMed:20952652, PubMed:27294372). In the first step of fellutabmide B biosynthesis inpC activates 3-hydroxydodecanoic acid to generate 3-hydroxydodecanoyl-AMP that is then loaded onto the T0 domain of inpB (PubMed:27294372). The 3-hydroxydodecanoyl-S-phosphopantetheinyl-T0 is sequentially extended with L-Asn and L-Gln by the two CAT modules of inpB (PubMed:27294372). The linear lipodipeptide from inpB is then transferred onto inpA for the addition of the third amino acid, L-Leu (PubMed:27294372). Reductive releasing of the lipotripeptide by the TE domain of inpA produces (2S)-fellutamide B (PubMed:27294372). InpF might be involved in the release and transfer of the lipodipeptide from inpB to inpA (PubMed:27294372). The inp cluster-encoded proteasome subunit inpE confers resistance to internally produced fellutamides (PubMed:27294372). The MFS efflux transporter inpD may contribute to fellutamide resistance as well (PubMed:27294372).
  Evidence for the pathway: experimental (PMID:27294372)
Member: Esterase inpF, gene inpF, UniProt Q5B7I6, EC 3.1.2.-
  Function: Esterase; part of the inp gene cluster that mediates the biosynthesis of fellutamide B, a mycotoxin that acts as a proteasome inhibitor (PubMed:20952652, PubMed:27294372). In the first step of fellutabmide B biosynthesis inpC activates 3-hydroxydodecanoic acid to generate 3-hydroxydodecanoyl-AMP that is then loaded onto the T0 domain of inpB (PubMed:27294372). The 3-hydroxydodecanoyl-S-phosphopantetheinyl-T0 is sequentially extended with L-Asn and L-Gln by the two CAT modules of inpB (PubMed:27294372). The linear lipodipeptide from inpB is then transferred onto inpA for the addition of the third amino acid, L-Leu (PubMed:27294372). Reductive releasing of the lipotripeptide by the TE domain of inpA produces (2S)-fellutamide B (PubMed:27294372). InpF might be involved in the release and transfer of the lipodipeptide from inpB to inpA (PubMed:27294372). The inp cluster-encoded proteasome subunit inpE confers resistance to internally produced fellutamides (PubMed:27294372). The MFS efflux transporter inpD may contribute to fellutamide resistance as well (PubMed:27294372).
  Evidence for the pathway: experimental (PMID:27294372)
Member: Scytalone dehydratase-like protein mdpB, gene mdpB, UniProt C8VQ71, EC 4.2.1.-
  Function: Scytalone dehydratase-like protein; part of the gene cluster that mediates the biosynthesis of monodictyphenone, a prenyl xanthone derivative (PubMed:20139316, PubMed:21351751, PubMed:22730213). Within the pathway, mdpB, mdpC and mdpL are involved in modification steps after emodin (PubMed:20139316, PubMed:21351751, PubMed:22730213). This part of the pathway still requires clarification and several ways have been proposed. One path that fits best with gene deletion experiments suggests a direct reduction of emodin by mdpC followed by dehydration catalyzed by mdpB that leads to the formation of the intermediate chrysophanol in two simple steps. Subsequent Baeyer-Villiger oxidation by mdpL would give a lactone, the direct precursor of monodictyphenone (PubMed:22730213). The pathway begins with the synthesis of atrochrysone thioester by the polyketide synthase (PKS) mdpG. The atrochrysone carboxyl ACP thioesterase mdpF then breaks the thioester bond and releases the atrochrysone carboxylic acid from mdpG. The atrochrysone carboxylic acid is then converted to atrochrysone by mdpH-1 which is further transformed into emodin anthrone. The next step is performed by the anthrone oxygenase mdpH-2 that catalyzes the oxidation of emodinanthrone to emodin. Emodin is further modified to yield monodictyphenone via several steps involving mdpB, mdpC and mdpL. Mdpj and mdpK are part of a branching pathway leading to arugosin F, which is further converted to shamixanthone and epishamixanthone via several intermediates including arugosins I, H, A, B or variecoxanthone A. These reactions are performed by the FAD-dependent monooxygenase mdpD, the xanthone prenyltransferases xptA and xptB and the dehydrogenase xptC (Probable).
  Evidence for the pathway: experimental (PMID:20139316, PMID:21351751, PMID:22730213)
Member: Short chain dehydrogenase mdpC, gene mdpC, UniProt Q5BH34, EC 1.3.1.-
  3,8,9,10-tetrahydroxy-6-methyl-1,4-dihydroanthracen-1-one + NADPH + H(+) => (3R)-3,8,9,10-tetrahydroxy-6-methyl-1,2,3,4-tetrahydroanthracen-1-one + NADP(+) [RHEA:64292] PMID:22909031, PMID:26266881
  Function: Short chain dehydrogenase; part of the gene cluster that mediates the biosynthesis of monodictyphenone, a prenyl xanthone derivative (PubMed:20139316, PubMed:21351751, PubMed:22730213, PubMed:22909031, PubMed:26266881). Within the pathway, mdpB, mdpC and mdpL are involved in modification steps after emodin (PubMed:20139316, PubMed:21351751, PubMed:22730213). This part of the pathway still requires clarification and several ways have been proposed. One path that fits best with gene deletion experiments suggests a direct reduction of emodin by mdpC followed by dehydration catalyzed by mdpB that leads to the formation of the intermediate chrysophanol in two simple steps. Subsequent Baeyer-Villiger oxidation by mdpL would give a lactone, the direct precursor of monodictyphenone (PubMed:22730213). The pathway begins with the synthesis of atrochrysone thioester by the polyketide synthase (PKS) mdpG. The atrochrysone carboxyl ACP thioesterase mdpF then breaks the thioester bond and releases the atrochrysone carboxylic acid from mdpG. The atrochrysone carboxylic acid is then converted to atrochrysone by mdpH-1 which is further transformed into emodin anthrone. The next step is performed by the anthrone oxygenase mdpH-2 that catalyzes the oxidation of emodinanthrone to emodin. Emodin is further modified to yield monodictyphenone via several steps involving mdpB, mdpC and mdpL. Mdpj and mdpK are part of a branching pathway leading to arugosin F, which is further converted to shamixanthone and epishamixanthone via several intermediates including arugosins I, H, A, B or variecoxanthone A. These reactions are performed by the FAD-dependent monooxygenase mdpD, the xanthone prenyltransferases xptA and xptB and the dehydrogenase xptC (Probable).
  Evidence for the pathway: experimental (PMID:20139316, PMID:21351751, PMID:22730213, PMID:22909031, PMID:26266881)
Member: Atrochrysone carboxyl ACP thioesterase, gene mdpF, UniProt Q5BH31, EC 3.1.2.-
  (3R)-atrochrysone 2-carbonyl-[ACP] + H2O => (3R)-atrochrysone 2-carboxylate + holo-[ACP] + H(+) [RHEA:64236] PMID:20139316
  Cofactors: Zn(2+)
  Function: Atrochrysone carboxyl ACP thioesterase; part of the gene cluster that mediates the biosynthesis of monodictyphenone, a prenyl xanthone derivative (PubMed:20139316, PubMed:21351751, PubMed:22730213). Within the pathway, mdpF breaks the thioester bond and releases the atrochrysone carboxylic acid from the non-reducing polyketide synthase mdpG (PubMed:20139316, PubMed:21351751, PubMed:22730213). The pathway begins with the synthesis of atrochrysone thioester by the polyketide synthase (PKS) mdpG. The atrochrysone carboxyl ACP thioesterase mdpF then breaks the thioester bond and releases the atrochrysone carboxylic acid from mdpG. The atrochrysone carboxylic acid is then converted to atrochrysone by mdpH-1 which is further transformed into emodin anthrone. The next step is performed by the anthrone oxygenase mdpH-2 that catalyzes the oxidation of emodinanthrone to emodin. Emodin is further modified to yield monodictyphenone via several steps involving mdpB, mdpC and mdpL. Mdpj and mdpK are part of a branching pathway leading to arugosin F, which is further converted to shamixanthone and epishamixanthone via several intermediates including arugosins I, H, A, B or variecoxanthone A. These reactions are performed by the FAD-dependent monooxygenase mdpD, the xanthone prenyltransferases xptA and xptB and the dehydrogenase xptC (Probable).
  Evidence for the pathway: experimental (PMID:20139316)
Member: Atrochrysone carboxylic acid synthase, gene mdpG, UniProt Q5BH30, EC 2.3.1.-
  holo-[ACP] + 8 malonyl-CoA + 8 H(+) => (3R)-atrochrysone 2-carbonyl-[ACP] + 8 CO2 + 8 CoA + 2 H2O [RHEA:64232] PMID:20139316
  Evidence for the pathway: experimental (PMID:20139316, PMID:21351751)
Member: Decarboxylase, gene mdpH-1, UniProt P9WEV8, EC 4.1.1.-
  (3R)-atrochrysone 2-carboxylate + H(+) => (3R)-atrochrysone + CO2 [RHEA:64264] PMID:20139316
  Function: Decarboxylase; part of the gene cluster that mediates the biosynthesis of monodictyphenone, a prenyl xanthone derivative (PubMed:20139316). Within the pathway, mdpH-1 probably converts atrochrysone carboxylic acid to atrochrysone (Probable). The pathway begins with the synthesis of atrochrysone thioester by the polyketide synthase (PKS) mdpG. The atrochrysone carboxyl ACP thioesterase mdpF then breaks the thioester bond and releases the atrochrysone carboxylic acid from mdpG. The atrochrysone carboxylic acid is then converted to atrochrysone by mdpH-1 which is further transformed into emodin anthrone. The next step is performed by the anthrone oxygenase mdpH-2 that catalyzes the oxidation of emodinanthrone to emodin. Emodin is further modified to yield monodictyphenone via several steps involving mdpB, mdpC and mdpL. Mdpj and mdpK are part of a branching pathway leading to arugosin F, which is further converted to shamixanthone and epishamixanthone via several intermediates including arugosins I, H, A, B or variecoxanthone A. These reactions are performed by the FAD-dependent monooxygenase mdpD, the xanthone prenyltransferases xptA and xptB and the dehydrogenase xptC (Probable).
  Evidence for the pathway: experimental (PMID:20139316, PMID:21351751)
Member: Anthrone oxygenase, gene mdpH-2, UniProt P9WEV9, EC 1.10.3.-
  emodin anthrone + O2 => emodin + H2O + H(+) [RHEA:64268]
  Location: Membrane; Multi-pass membrane protein
  Evidence for the pathway: experimental (PMID:20139316, PMID:21351751)
Member: Glutathione S-transferase mdpJ, gene mdpJ, UniProt C8VQ63, EC 2.5.1.-
  Function: Glutathione S-transferase; part of the gene cluster that mediates the biosynthesis of monodictyphenone, a prenyl xanthone derivative (PubMed:20139316, PubMed:21351751, PubMed:22730213). Within the pathway, mdpJ and mdpK are proposed to be involved in a branched path beginning at the mpdL lactone product and that leads to the formation of arugosin F (PubMed:22730213). The pathway begins with the synthesis of atrochrysone thioester by the polyketide synthase (PKS) mdpG. The atrochrysone carboxyl ACP thioesterase mdpF then breaks the thioester bond and releases the atrochrysone carboxylic acid from mdpG. The atrochrysone carboxylic acid is then converted to atrochrysone by mdpH-1 which is further transformed into emodin anthrone. The next step is performed by the anthrone oxygenase mdpH-2 that catalyzes the oxidation of emodinanthrone to emodin. Emodin is further modified to yield monodictyphenone via several steps involving mdpB, mdpC and mdpL. Mdpj and mdpK are part of a branching pathway leading to arugosin F, which is further converted to shamixanthone and epishamixanthone via several intermediates including arugosins I, H, A, B or variecoxanthone A. These reactions are performed by the FAD-dependent monooxygenase mdpD, the xanthone prenyltransferases xptA and xptB and the dehydrogenase xptC (Probable).
  Evidence for the pathway: experimental (PMID:20139316, PMID:21351751, PMID:22730213)
Member: Oxidoreductase mdpK, gene mdpK, UniProt C8VQ62, EC 1.-.-.-
  Function: Oxidoreductase; part of the gene cluster that mediates the biosynthesis of monodictyphenone, a prenyl xanthone derivative (PubMed:20139316, PubMed:21351751, PubMed:22730213). Within the pathway, mdpJ and mdpK are proposed to be involved in a branched path beginning at the mpdL lactone product and that leads to the formation of arugosin F (PubMed:22730213). The pathway begins with the synthesis of atrochrysone thioester by the polyketide synthase (PKS) mdpG. The atrochrysone carboxyl ACP thioesterase mdpF then breaks the thioester bond and releases the atrochrysone carboxylic acid from mdpG. The atrochrysone carboxylic acid is then converted to atrochrysone by mdpH-1 which is further transformed into emodin anthrone. The next step is performed by the anthrone oxygenase mdpH-2 that catalyzes the oxidation of emodinanthrone to emodin. Emodin is further modified to yield monodictyphenone via several steps involving mdpB, mdpC and mdpL. Mdpj and mdpK are part of a branching pathway leading to arugosin F, which is further converted to shamixanthone and epishamixanthone via several intermediates including arugosins I, H, A, B or variecoxanthone A. These reactions are performed by the FAD-dependent monooxygenase mdpD, the xanthone prenyltransferases xptA and xptB and the dehydrogenase xptC (Probable).
  Evidence for the pathway: experimental (PMID:20139316, PMID:21351751, PMID:22730213)
Member: Baeyer-Villiger oxidase mdpL, gene mdpL, UniProt C8VQ61, EC 1.-.-.-
  Cofactors: NADPH
  Function: Baeyer-Villiger oxidase; part of the gene cluster that mediates the biosynthesis of monodictyphenone, a prenyl xanthone derivative (PubMed:20139316, PubMed:21351751, PubMed:22730213). Within the pathway, mdpB, mdpC and mdpL are involved in modification steps after emodin (PubMed:20139316, PubMed:21351751, PubMed:22730213). This part of the pathway still requires clarification and several ways have been proposed. One path that fits best with gene deletion experiments suggests a direct reduction of emodin by mdpC followed by dehydration catalyzed by mdpB that leads to the formation of the intermediate chrysophanol in two simple steps. Subsequent Baeyer-Villiger oxidation by mdpL would give a lactone, the direct precursor of monodictyphenone (PubMed:22730213). The pathway begins with the synthesis of atrochrysone thioester by the polyketide synthase (PKS) mdpG. The atrochrysone carboxyl ACP thioesterase mdpF then breaks the thioester bond and releases the atrochrysone carboxylic acid from mdpG. The atrochrysone carboxylic acid is then converted to atrochrysone by mdpH-1 which is further transformed into emodin anthrone. The next step is performed by the anthrone oxygenase mdpH-2 that catalyzes the oxidation of emodinanthrone to emodin. Emodin is further modified to yield monodictyphenone via several steps involving mdpB, mdpC and mdpL. Mdpj and mdpK are part of a branching pathway leading to arugosin F, which is further converted to shamixanthone and epishamixanthone via several intermediates including arugosins I, H, A, B or variecoxanthone A. These reactions are performed by the FAD-dependent monooxygenase mdpD, the xanthone prenyltransferases xptA and xptB and the dehydrogenase xptC (Probable).
  Evidence for the pathway: experimental (PMID:20139316, PMID:21351751, PMID:22730213)
Member: Microperfuranone synthase, gene micA, UniProt Q5B7T4, EC 2.3.1.-
  Function: Microperfuranone synthase is the only protein required for the biosynthesis of the secondary metabolite microperfuranone from phenylpyruvic acid (PPA) (PubMed:22627757). Several steps for the microperfuranione biosynthesis have been proposed (PubMed:22627757). These steps include the activation of PPA, by the micA adenylation (A) domain to AMP-phenylpyruvic acid followed by loading of the PPA unit to the thiolation and peptide carrier (T) domain and eventually transferring to the thioesterase (TE) domain (PubMed:22627757). After loading another PPA unit onto the T domain, aldol condensation establishes the carbon-carbon bond between the alpha- and beta-carbon of the two PPA units (PubMed:22627757). Sulfur-assisted furan ring formation, TE domain mediated hydrolysis, decarboxylation, and keto-enol tautomerization would generate microperfuranone attached to the T domain (PubMed:22627757). Finally, microperfuranone is released by the TE domain (PubMed:22627757).
  Evidence for the pathway: experimental (PMID:22627757)
Member: Non-reducing polyketide synthase ndlA, gene ndlA, UniProt Q5AXA9, EC 2.3.1.-
  holo-[ACP] + 6 malonyl-CoA + acetyl-CoA + 6 H(+) => 3,5,7,9,11,13-hexaoxotetradecanoyl-[ACP] + 6 CO2 + 7 CoA [RHEA:64484] PMID:22510154
  holo-[ACP] + 5 malonyl-CoA + acetyl-CoA + 5 H(+) => 3,5,7,9,11-pentaoxododecanoyl-[ACP] + 5 CO2 + 6 CoA [RHEA:64488] PMID:22510154
  Cofactors: pantetheine 4'-phosphate
  Function: Non-reducing polyketide synthase; part of the gene cluster that mediates the biosynthesis of dichlorodiaporthin (PubMed:22510154, PubMed:33957045). The non-reducing polyketide synthase ndlA/pkgA performs the condensation of one acetyl-CoA starter unit with 6 or 5 malonyl-CoA units to produce dihydrocitreoisocoumarin and 6,8-dihydroxy-3-(2-oxopropyl)-isocoumarin, repectitively. As ndlA/pkgA lacks a releasing domain, the thioesterase ndlB/pkgB is necessary to break the thioester bond and release dihydrocitreoisocoumarin and 6,8-dihydroxy-3-(2-oxopropyl)-isocoumarin from ndlA/pkgA (PubMed:22510154, PubMed:33957045). The short chain dehydrogenase ndlC/pkgC and the bifunctional methyltransferase-halogenase nldE/aoiQ then act simultaneously, resulting in the formation of dichlorodiaporthin. The halogenase domain of nldE/aoiQ catalyzes the dichlorination of dehydrocitreoisocoumarin, the short chain dehydrogenase ndlC/pkgC is site-selective toward the C10 ketone for dihydrocitreoisocoumarin reduction and the methyltransferase domain of nldE/aoiQ performs 6-O methylation to produce final dichlorodiaporthin (PubMed:33957045).
  Evidence for the pathway: experimental (PMID:22510154)
Member: Thioesterase ndlB, gene ndlB, UniProt Q5AXB0, EC 3.1.2.-
  3,5,7,9,11,13-hexaoxotetradecanoyl-[ACP] => dehydrocitreoisocoumarin + holo-[ACP] + H2O [RHEA:64492] PMID:22510154
  3,5,7,9,11-pentaoxododecanoyl-[ACP] => 6,8-dihydroxy-3-(2-oxopropyl)-isocoumarin + holo-[ACP] + H2O [RHEA:64496] PMID:22510154
  Cofactors: Zn(2+)
  Evidence for the pathway: experimental (PMID:22510154, PMID:33957045)
Member: Short chain dehydrogenase ndlC, gene ndlC, UniProt Q5AXA6, EC 1.1.1.-
  Function: Short chain dehydrogenase; part of the gene cluster that mediates the biosynthesis of dichlorodiaporthin (PubMed:33957045, PubMed:42346533). Within the pathway, ndlC/pkgC is involved in the transformation of dihydrocitreoisocoumarin into dichlorodiaporthin. More specifically, it catalyzes the oxidation of the C10 ketone of dihydrocitreoisocoumarin (PubMed:33957045). The non-reducing polyketide synthase ndlA/pkgA performs the condensation of one acetyl-CoA starter unit with 6 or 5 malonyl-CoA units to produce dihydrocitreoisocoumarin and 6,8-dihydroxy-3-(2-oxopropyl)-isocoumarin, repectitively. As ndlA/pkgA lacks a releasing domain, the thioesterase ndlB/pkgB is necessary to break the thioester bond and release dihydrocitreoisocoumarin and 6,8-dihydroxy-3-(2-oxopropyl)-isocoumarin from ndlA/pkgA (PubMed:33957045). The short chain dehydrogenase ndlC/pkgC and the bifunctional methyltransferase-halogenase nldE/aoiQ then act simultaneously, resulting in the formation of dichlorodiaporthin. The halogenase domain of nldE/aoiQ catalyzes the dichlorination of dehydrocitreoisocoumarin, the short chain dehydrogenase ndlC/pkgC is site-selective toward the C10 ketone for dihydrocitreoisocoumarin reduction and the methyltransferase domain of nldE/aoiQ performs 6-O methylation to produce final dichlorodiaporthin (PubMed:33957045).
  Evidence for the pathway: experimental (PMID:33957045)
